Phosphatase: PDXP (pyridoxal phosphatase)
Species: Homo sapiens
Database: DEPOD

Protein substrates and sites (1):
- CFL1 (cofilin 1): Ser-3 (in vitro and in vivo); PMID 15580268
